Pathway figure: Evolution of T-V relationship in membrane alpha-helical proteins
Paper: Co-evolution of alpha-helical transmembrane protein residues: large-scale variant profiling and complete mutational landscape of 2277 known PDB entries representing 504 unique human protein sequences. Taner Karagöl, et al. J Mol Evol. 2025 Sep 24;93(5). PMC12579659, F5

Caption: Evolution of T-V relationship in membrane alpha-helical proteins. a Alanine-centric model for the evolution of T-V relationship: This panel shows two evolutionary pathways centered around alanine (Ala). The "Pathway to hydrophobicity" (A > V) represents the evolution from alanine to valine and other nonpolar amino acids (F, L, I, M, V) through single base changes. The "Pathway to Solubility" shows the evolution from alanine to threonine (Thr). Both pathways are described as reaching a local Nash equilibrium. Codons for each amino acid are listed, with key base changes highlighted (C > U in 2nd position for Ala > Val, A > U in 1st position for Ala > Thr). b Evolution via alanine intermediates: This panel depicts a simplified linear relationship between valine (Val), alanine (Ala), and threonine (Thr). It shows the bidirectional evolutionary potential between these amino acids, with alanine serving as an intermediate. Codons for each amino acid are listed, demonstrating the base changes required for transitions between them
